Glyoxylate cycle in Pyricularia oryzae (strain Y34) (Rice blast fungus) (Magnaporthe oryzae)

Class: Carbohydrate metabolism

Sub-pathway: (S)-malate from isocitrate
Step 1 of 2: Isocitrate lyase, gene ICL1, UniProt L7HUY5, EC 4.1.3.1, 4.1.3.30
  D-threo-isocitrate = glyoxylate + succinate [RHEA:13245]
  (2S,3R)-3-hydroxybutane-1,2,3-tricarboxylate = pyruvate + succinate [RHEA:16809]
  Cofactors: Mg(2+)
  Location: Glyoxysome
  Function: Catalyzes the formation of succinate and glyoxylate from isocitrate, a key step of the glyoxylate cycle, which operates as an anaplerotic route for replenishing the tricarboxylic acid cycle. Required for growth on ethanol or acetate, but dispensable when fermentable carbon sources are available. Also acts on 2-methylisocitrate.
